Curated chemical-gene interactions, Comparative Toxicogenomics Database
Organism: Mus musculus

The compound results in decreased expression of protein:
- A2m, Aebp1, Agps, Ahsg, Alb, Aldh1a3, AMY2, Amy2a1, Apoa1, Apoa4, Apoe, Apoh, Asns, Aspa, Basp1, Bcas2, Bzw2, C3, C4b, Camp, Casp6, Cd177, Cela1, Cela3b, Chil3, Clca4a, Clca4b, Clu, Col18a1, Col6a3, Cp, Cpb1, Cpsf7, Crnkl1, Ctrb1, Cybb, Cyp20a1, Cyp2c65, Cyp2c66, Cyp51, Dmbt1, Dnajc10, Dpep1, Elane, Fabp1, Fabp5, Fbln2, Fen1, Fga, Fgb, Fgg, Fscn1, Galnt12, Galnt3, Gc, Gcnt3, Gnl3, Grn, Gtf2f1, Hmgcs2, Hnrnpa3, Hp, Hpx, Hsd17b6, Igfbp7, Ighm, Ighv6-3, Igkv1-133, Igkv1-135, Ints3, Itga2, Itgam, Itgb2, Kng1, Lamp2, Lcn2, Lgals2, Lgals3bp, Lgals9, Lgmn, Ltf, Luzp1, Lyz1, Lyz2, Marcksl1, Mcm7, Mcpt2, Mov10, Mpo, Mrps31, Mug1, Mug2, Myo1b, Nelfb, Ngp, Nox1, Nrdc, Orm1, Pgam5, Pglyrp1, Phgdh, Plg, Pnlip, Pnliprp1, Prom1, Prss32, Pvalb, Pxdn, Qsox1, Rdh1, Rdh16, Rdh19, Rdh7, Rdh9, Rheb, Rnase4, Rpa1, S100a11, S100a8, S100a9, Serpina1e, Serpina3k, Serpina3n, Sgsm3, Shmt2, Sltm, Snw1, Snx4, Sparc, SPRR2A, Sprr2a3, Stub1, Tep1, Trf, Tmed5, Sting1, Tmsb4x, Tsg101, Txlna, Ubl4a, Vill, Wdr5, Wif1, Zfp207 (PMID 35926579)

The compound results in increased expression of protein:
- Abat, Abhd11, Abi1, Acly, Acss2, Actn1, Adh1, Aspn, Atp12a, B2m, Ca2, Casp14, Ces1f, Ckmt1, Clca1, Clic5, Clns1a, Cox6a1, Cpox, Eno3, Fmo2, Gfer, Ggh, Glod5, Gsdmc2, Gsdmc4, Inmt, Lyve1, Ndufa12, Oas1a, Oas1g, Pcbd2, Pde5a, Plin4, Prdx6, Rer1, Rps21, S100g, Slc26a3, Slc35a2, Svs4, Tgm3, Tinagl1, Tnxb, Tspan15 (PMID 35926579)
- Hmox1 (PMID 23942037)

The compound results in increased expression of mRNA:
- Gclc, Hmox1, Nqo1 (PMID 18329808)

The compound results in decreased expression of mRNA:
- Tyr (PMID 21071833)

Interactions in context:
- the compound inhibits the reaction [sodium arsenite results in decreased expression of AACS mRNA] (PMID 35202923)
- the compound inhibits the reaction [sodium arsenite results in decreased expression of ABCA6 mRNA] (PMID 35202923)
- the compound inhibits the reaction [sodium arsenite results in decreased expression of ADCY9 mRNA] (PMID 35202923)
- the compound inhibits the reaction [sodium arsenite results in decreased expression of ADGRE1 mRNA] (PMID 35202923)
- the compound inhibits the reaction [sodium arsenite results in decreased expression of ADGRE4 mRNA] (PMID 35202923)
- the compound inhibits the reaction [sodium arsenite results in increased expression of APAF1 protein] (PMID 29854073)
- the compound inhibits the reaction [sodium arsenite results in increased expression of BAX protein] (PMID 29854073)
- the compound inhibits the reaction [sodium arsenite results in decreased expression of BCL2 protein] (PMID 29854073)
- the compound inhibits the reaction [sodium arsenite results in decreased expression of BMP5 mRNA] (PMID 35202923)
- the compound inhibits the reaction [sodium arsenite results in increased cleavage of CASP3 protein] (PMID 29854073)
- the compound inhibits the reaction [sodium arsenite results in increased cleavage of CASP8 protein] (PMID 29854073)
- the compound inhibits the reaction [sodium arsenite results in increased cleavage of CASP9 protein] (PMID 29854073)
- the compound inhibits the reaction [sodium arsenite results in decreased activity of CAT protein] (PMID 29854073)
- the compound inhibits the reaction [sodium arsenite results in decreased expression of CHP2 mRNA] (PMID 35202923)
- the compound inhibits the reaction [sodium arsenite results in decreased expression of CLEC14A mRNA] (PMID 35202923)
- the compound inhibits the reaction [sodium arsenite results in decreased expression of CYP2B10 mRNA] (PMID 35202923)
- the compound inhibits the reaction [sodium arsenite results in decreased expression of CYP7A1 mRNA] (PMID 35202923)
- the compound inhibits the reaction [sodium arsenite results in decreased expression of DOP1B mRNA] (PMID 35202923)
- the compound inhibits the reaction [sodium arsenite results in increased expression of EHHADH mRNA] (PMID 35202923)
- the compound inhibits the reaction [sodium arsenite results in increased expression of FAS protein] (PMID 29854073)
- the compound inhibits the reaction [sodium arsenite results in increased expression of FGF21 mRNA] (PMID 35202923)
- the compound inhibits the reaction [sodium arsenite results in decreased expression of GARRE1 mRNA] (PMID 35202923)
- the compound inhibits the reaction [sodium arsenite results in increased expression of GPT protein] (PMID 29854073, 35202923)
- the compound inhibits the reaction [sodium arsenite results in increased expression of GSDME mRNA] (PMID 35202923)
- the compound inhibits the reaction [sodium arsenite results in decreased activity of GSR protein] (PMID 29854073)
- the compound inhibits the reaction [sodium arsenite results in increased expression of ID3 mRNA] (PMID 35202923)
- the compound inhibits the reaction [IFNG protein results in increased abundance of Nitrites] (PMID 23942037)
- the compound inhibits the reaction [sodium arsenite results in increased expression of INHBE mRNA] (PMID 35202923)
- the compound inhibits the reaction [sodium arsenite results in decreased expression of KLF12 mRNA] (PMID 35202923)
- the compound inhibits the reaction [sodium arsenite results in increased phosphorylation of MAPK8 protein] (PMID 29854073)
- the compound inhibits the reaction [sodium arsenite results in decreased expression of MPZL2 mRNA] (PMID 35202923)
- the compound inhibits the reaction [sodium arsenite results in increased expression of MT-RNR1 mRNA] (PMID 35202923)
- the compound inhibits the reaction [sodium arsenite results in increased expression of MT-RNR2 mRNA] (PMID 35202923)
- the compound inhibits the reaction [sodium arsenite results in decreased expression of MYLIP mRNA] (PMID 35202923)
- the compound inhibits the reaction [sodium arsenite results in decreased expression of NDST1 mRNA] (PMID 35202923)
- the compound inhibits the reaction [Lipopolysaccharides results in increased phosphorylation of NFKBIA protein] (PMID 21375325)
- the compound inhibits the reaction [sodium arsenite results in increased phosphorylation of NFKBIA protein] (PMID 29854073)
- the compound inhibits the reaction [sodium arsenite results in increased expression of NLRP12 mRNA] (PMID 35202923)
- the compound inhibits the reaction [Lipopolysaccharides results in increased expression of NOS2 protein] (PMID 21375325)
- the compound inhibits the reaction [sodium arsenite results in decreased expression of NR3C2 mRNA] (PMID 35202923)
- the compound inhibits the reaction [sodium arsenite results in decreased expression of PDXK mRNA] (PMID 35202923)
- the compound inhibits the reaction [sodium arsenite results in decreased expression of PER2 mRNA] (PMID 35202923)
- the compound inhibits the reaction [sodium arsenite results in increased expression of PLIN2 mRNA] (PMID 35202923)
- the compound inhibits the reaction [sodium arsenite results in decreased expression of PLPP1 mRNA] (PMID 35202923)
- the compound inhibits the reaction [sodium arsenite results in increased expression of PTGDS mRNA] (PMID 35202923)
- the compound inhibits the reaction [Lipopolysaccharides results in increased expression of PTGS2 protein] (PMID 21375325)
- the compound inhibits the reaction [sodium arsenite results in decreased expression of RAB11FIP2 mRNA] (PMID 35202923)
- the compound inhibits the reaction [sodium arsenite results in decreased expression of RAPGEF5 mRNA] (PMID 35202923)
- the compound inhibits the reaction [sodium arsenite results in increased expression of RBPMS mRNA] (PMID 35202923)
- the compound inhibits the reaction [Lipopolysaccharides affects the localization of RELA protein] (PMID 21375325)
- the compound inhibits the reaction [sodium arsenite results in increased phosphorylation of and affects the localization of RELA protein] (PMID 29854073)
- the compound inhibits the reaction [sodium arsenite results in decreased expression of SDC3 mRNA] (PMID 35202923)
- the compound inhibits the reaction [sodium arsenite results in decreased expression of SIK2 mRNA] (PMID 35202923)
- the compound inhibits the reaction [sodium arsenite results in decreased expression of SORBS1 mRNA] (PMID 35202923)
- the compound inhibits the reaction [sodium arsenite results in increased expression of TBX3 mRNA] (PMID 35202923)
- the compound inhibits the reaction [Lipopolysaccharides results in increased secretion of TNF protein] (PMID 21375325)

Effects on cell and tissue processes:
- the compound inhibits the reaction [sodium arsenite results in increased apoptotic chromosome condensation], in Liver (PMID 35202923)
- the compound inhibits the reaction [sodium arsenite results in increased apoptotic process], in Hepatocytes, Cells, Cultured (PMID 29854073)
- the compound inhibits the reaction [sodium arsenite results in increased apoptotic process], in Liver (PMID 29854073)
- the compound inhibits the reaction [sodium arsenite results in increased ATP biosynthetic process], in Liver (PMID 29854073)
- the compound inhibits the reaction [sodium arsenite results in decreased cell growth], in Hepatocytes, Cells, Cultured (PMID 29854073)
- the compound inhibits the reaction [sodium arsenite results in increased cellular response to DNA damage stimulus], in Liver (PMID 29854073)
- the compound inhibits the reaction [sodium arsenite affects erythrocyte homeostasis], in Blood (PMID 29854073)
- the compound inhibits the reaction [sodium arsenite results in decreased glutathione biosynthetic process], in Hepatocytes, Cells, Cultured (PMID 29854073)
- the compound inhibits the reaction [sodium arsenite results in decreased glutathione biosynthetic process], in Liver (PMID 29854073)
- the compound inhibits the reaction [sodium arsenite results in decreased glutathione peroxidase activity], in Hepatocytes, Cells, Cultured (PMID 29854073)
- the compound inhibits the reaction [sodium arsenite results in decreased glutathione peroxidase activity], in Liver (PMID 29854073)
- the compound inhibits the reaction [sodium arsenite results in decreased glutathione transferase activity], in Hepatocytes, Cells, Cultured (PMID 29854073)
- the compound inhibits the reaction [sodium arsenite results in decreased glutathione transferase activity], in Liver (PMID 29854073)
- the compound promotes the reaction [Hemin results in increased heme catabolic process], in Microglia, Cell Line (PMID 23942037)
- the compound promotes the reaction [[Hemin results in increased heme catabolic process] which results in increased abundance of Bilirubin], in Microglia, Cell Line (PMID 23942037)
- the compound results in increased heme catabolic process, in Microglia, Cell Line (PMID 23942037)
- [the compound results in increased heme catabolic process] which results in increased abundance of Bilirubin, in Microglia, Cell Line (PMID 23942037)
- the compound inhibits the reaction [sodium arsenite results in decreased hemoglobin biosynthetic process], in Blood (PMID 29854073)
- the compound inhibits the reaction [sodium arsenite results in increased leukocyte migration involved in inflammatory response], in Liver, Hepatocytes (PMID 29854073)
- the compound inhibits the reaction [sodium arsenite results in increased leukocyte migration involved in inflammatory response], in Liver (PMID 35202923)
- the compound inhibits the reaction [sodium arsenite results in increased lipid catabolic process], in Hepatocytes, Cells, Cultured (PMID 29854073)
- the compound inhibits the reaction [sodium arsenite results in increased lipid catabolic process], in Liver (PMID 29854073)
- the compound inhibits the reaction [sodium arsenite results in decreased nucleus organization], in Hepatocytes, Cells, Cultured (PMID 29854073)
- the compound inhibits the reaction [Lipopolysaccharides results in increased positive regulation of nitric oxide biosynthetic process], in Microglia, Cell Line (PMID 23942037)
- the compound inhibits the reaction [Lipopolysaccharides results in increased prostaglandin production involved in inflammatory response], in Microglia, Cell Line (PMID 23942037)
- the compound inhibits the reaction [[Lipopolysaccharides results in increased prostaglandin production involved in inflammatory response] which results in increased abundance of Dinoprostone], in Microglia, Cell Line (PMID 23942037)
- the compound inhibits the reaction [sodium arsenite results in increased protein oxidation], in Hepatocytes, Cells, Cultured (PMID 29854073)
- the compound inhibits the reaction [sodium arsenite results in increased protein oxidation], in Liver (PMID 29854073)
- the compound inhibits the reaction [sodium arsenite results in increased reactive oxygen species biosynthetic process], in Hepatocytes, Cells, Cultured (PMID 29854073)
- the compound inhibits the reaction [sodium arsenite results in increased reactive oxygen species biosynthetic process], in Liver, Intracellular Space (PMID 29854073)
- the compound inhibits the reaction [sodium arsenite results in increased release of cytochrome c from mitochondria], in Hepatocytes, Cells, Cultured (PMID 29854073)
- the compound inhibits the reaction [sodium arsenite results in increased release of cytochrome c from mitochondria], in Liver (PMID 29854073)
- the compound inhibits the reaction [sodium arsenite results in decreased superoxide dismutase activity], in Hepatocytes, Cells, Cultured (PMID 29854073)
- the compound inhibits the reaction [sodium arsenite results in decreased superoxide dismutase activity], in Liver (PMID 29854073)

Compound: salvin (MeSH C018381)
